A KEGG ortholog group

## Reactions catalysed
* Chlorophyllide + Phytyl diphosphate <=> Chlorophyll a + Diphosphate (R06284)
* Chlorophyllide b + Phytyl diphosphate <=> Chlorophyll b + Diphosphate (R09067)
* Geranylgeranyl diphosphate + Bacteriochlorophyllide a <=> Geranylgeranyl bacteriochlorophyllide a + Diphosphate (R11514)
* Bacteriochlorophyllide b + Geranylgeranyl diphosphate <=> Geranylgeranyl bacteriochlorophyllide b + Diphosphate (R11517)

## Pathways
* Porphyrin metabolism (map00860)
* Metabolic pathways (map01100)
* Biosynthesis of secondary metabolites (map01110)

## Functional classification
* KEGG Orthology (KO) > Brite Hierarchies > Protein families: metabolism > Prenyltransferases
* Enzymes > 2. Transferases > 2.5  Transferring alkyl or aryl groups, other than methyl groups > 2.5.1  Transferring alkyl or aryl groups, other than methyl groups (only sub-subclass identified to date) > 2.5.1.62  chlorophyll synthase
* Enzymes > 2. Transferases > 2.5  Transferring alkyl or aryl groups, other than methyl groups > 2.5.1  Transferring alkyl or aryl groups, other than methyl groups (only sub-subclass identified to date) > 2.5.1.133  bacteriochlorophyll a synthase
* Prenyltransferases > Compound prenylation > Chlorophyllide prenyltransferase

Name of this ortholog: chlorophyll/bacteriochlorophyll a synthase
KEGG ortholog K04040
Symbol: chlG, bchG
EC: 2.5.1.62, 2.5.1.133

## Genes in model organisms
* Arabidopsis thaliana (thale cress): G4
* Oryza sativa japonica (Japanese rice): CHLG
* Synechocystis sp. PCC 6803: chlG

## Cross-references
* COG: COG0382
* GO: 0046408

## References
* Gaubier P et al. A chlorophyll synthetase gene from Arabidopsis thaliana. Mol Gen Genet 249:58-64 (1995) PMID:8552034
* Saga Y et al. In Vitro Enzymatic Activities of Bacteriochlorophyll a Synthase Derived from the Green Sulfur Photosynthetic Bacterium Chlorobaculum tepidum. Biochemistry 54:4998-5005 (2015) doi:10.1021/acs.biochem.5b00311
